2-sec-butylphenol
Homo sapiens, Comparative Toxicogenomics Database, MeSH C033932

2-sec-butylphenol binds to protein:
- ESR1 (PMID 12598185)
- SHBG (PMID 25349334)
